Protein Transnitrosylation Signaling Networks Contribute to Inflammaging and Neurodegenerative Disorders
Protein Transnitrosylation Signaling Networks Contribute to Inflammaging and Neurodegenerative Disorders. Tomohiro Nakamura, et al. Antioxid Redox Signal.  September 1, 2021;35(7):531-550. PMC8388249, F4

Schema of SNO-DJ-1 contributing to neuronal survival via transnitrosylation of PTEN. SNO-DJ-1 inhibits PTEN activity via transnitrosylation (forming SNO-PTEN). SNO-PTEN prevents PTEN from antagonizing the action of PI3K and thus activates the PI3K/Akt pathway. Akt, protein kinase B; PI3K, phosphoinositide 3-kinase; PTEN, phosphatase and tensin homologue.
